Elongin B:C complex (Elongin B:C complex [nucleoplasm])
Signalling relations curated in SPIKE. Organism: Homo sapiens.
Generated from Reactome Elongin_B_C_complex__nucleoplasm_1

Biochimica et Biophysica Acta 1377.1998.M49.M54

- Complex with members: ELOC, ELOB
- Member of: Elongin Complex (complex)